Representative medicinal plants and their characteristic natural products
Herbgenomics: Unraveling natural product biosynthesis in traditional Chinese medicine. Jing Wang, et al. Chin Herb Med. 2026 Jan;18(1). PMC12828135, F1

Representative medicinal plants and their characteristic natural products. The schematic illustrates medicinal plant species and their key bioactive compounds, highlighting examples of structurally diverse natural products derived from specialized metabolic pathways
